# FAM162A
Type: protein
Organism: Homo sapiens
Identifier: Q96A26
Protein name: Protein FAM162A

Curated causal relations that act on it:
- HIF1A (Hypoxia-inducible factor 1-alpha) increases the expression of FAM162A by transcriptional regulation.
  Evidence (PMID 15082785; Homo sapiens): In this work, we report the identification of an HIF-1 alpha-responsive proapoptotic molecule, HGTD-P. Its expression was directly regulated by HIF-1 alpha through a hypoxia-responsive element on the HGTD-P promoter region.